Therapeutic Targets for Regulating Oxidative Damage Induced by Ischemia-Reperfusion Injury: A Study from a Pharmacological Perspective
Therapeutic Targets for Regulating Oxidative Damage Induced by Ischemia-Reperfusion Injury: A Study from a Pharmacological Perspective. Walter Ángel Trujillo-Rangel, et al. Oxid Med Cell Longev. 2022;2022:8624318. PMC9017553, F4

Relevant targets during ischemia-reperfusion in renal tissue. The main ways to decrease renal oxidative damage during I-R are (1) activation of phospholipid proteases, (2) the increment of antioxidant enzyme complex reducing free radicals and blocking lipoperoxidation, (3) modulation of Ca2+ and ROS mitochondrial release as well as controlling oxidative phosphorylation, (4) PRMT5 protein arginine methylation transferase is a regulation mechanism to stop ferroptosis, and (5) the membrane receptor Pannexin 1 through that blockaded ROS pyroptosis through Nrf2/HO-1 signaling pathway.

Text mining of the figure suggests these Homo sapiens genes: ERVK-8, ERVK-10, ERVK-9, ERVK-21, ERVK-18, ERVK-25, ERVK-24, ERVK-19, GPX1, GPX2, GPX3, GPX4, GPX5, GPX6, GPX7, GPX8, SOD1, SOD2, SOD3, GABPA, NFE2L2, HMOX1
